Pathway: glycerophospholipid metabolism
Organism: Prosthecochloris aestuarii (strain DSM 271 / SK 413)

Class: Membrane lipid metabolism

Member: Glycerol-3-phosphate dehydrogenase [NAD(P)+], gene gpsA (Paes_2174), UniProt B4S674, EC 1.1.1.94
  dihydroxyacetone phosphate + NADH + H(+) => sn-glycerol 3-phosphate + NAD(+) [RHEA:11092]
  dihydroxyacetone phosphate + NADPH + H(+) => sn-glycerol 3-phosphate + NADP(+) [RHEA:11096]
  Location: Cytoplasm
  Evidence for the pathway: by sequence model
